Metabolic stress-mediated induction of an inflammatory response via ER stress signaling pathways
Role of Mitochondria-Associated Endoplasmic Reticulum Membrane in Inflammation-Mediated Metabolic Diseases. Themis Thoudam, et al. Mediators Inflamm. 2016;2016:1851420. PMC5198184, F1

Metabolic stress-mediated induction of an inflammatory response via ER stress signaling pathways. Metabolic stressors such as hypoglycemia, hyperglycemia, and elevated free fatty acids induce endoplasmic reticulum (ER) stress pathways that increase production of inflammatory cytokines. PERK activation increases IL-6, IL-23, CCL2, CCL11, and CCL20 gene expression via the JAK/STAT and eIF2α-CHOP signaling pathways. IRE1 activation results in increased secretion of a diverse group of proinflammatory cytokines through XBP1, GSK3β, and the NF-κB signaling cascade. Lastly, ER stress promotes ATF6 cleavage in the Golgi complex, which triggers proinflammatory cytokine production via the NF-κB pathway. GRP78: glucose-regulated protein 78; PERK: pancreatic ER kinase; IRE1: inositol-requiring enzyme 1; eIF2α: eukaryotic initiation factor 2 alpha; CHOP: CCAAT-enhancer-binding protein homologous protein; JAK: Janus kinase; STAT: signal transducer and activator of transcription; XBP1: X-box-binding protein 1; sXBP1: spliced X-box-binding protein 1; ATF6: activating transcription factor 6; cATF6: cleaved activating transcription factor 6; GSKβ: glycogen synthase kinase 3 beta; NF-κB: nuclear factor-kappa B; IL-6: interleukin-6; IL-23: interleukin-23; TNF-α: tumor necrosis factor alpha; IL-1β: interleukin-1 beta; CCL2: chemokine (C-C motif) ligand 2; CCL11: chemokine (C-C motif) ligand 11; CCL20: chemokine (C-C motif) ligand 20; Casp1: caspase-1.

Possible Homo sapiens genes, matched automatically to the figure's text: ATF6, GSK3B, XBP1, EIF2A, CCL2, CASP1, IL1B
